Deleted entry
EC 3.4.99.9
Class: Hydrolases > Acting on peptide bonds (peptidases) > Endopeptidases of unknown catalytic mechanism (sub-subclass is currently empty)

## Comment
- Deleted entry: hurain. Now considered EC 3.4.21.25, cucumisin

## History
- EC 3.4.99.9 created 1972, deleted 1992
